PCM1: innate immunity interactions
Curated in InnateDB. Organism: Homo sapiens.

PCM1 interacts with EGR1 (physical association; PCM1 dna). chromatin immunoprecipitation assay, monocyte, peripheral blood, PMID 19374776; chromatin immunoprecipitation array, monocyte, peripheral blood, PMID 19374776